Casini2022 - genome scale metabolic model (iMTD22IC) of Methanothermobacter thermautotrophicus Delta H (BioModels MODEL2211290001): Amino Acids (Alanine)
Organism: Methanothermobacter thermautotrophicus str. Delta H
1 reaction and 1 gene.

1. AlaAt: L-alanine transaminase (glutamate pyruvate transaminase), EC 2.6.1.2
   Pyruvate + L-Glutamate <-> 2-Oxoglutarate + L-Alanine  (cytosol)
   Genes: ISG35_09085